Pathway: spermidine degradation
Organism: Arabidopsis thaliana (Mouse-ear cress)

Class: Amine and polyamine degradation

Member: Polyamine oxidase 2, gene PAO2 (At2g43020), UniProt Q9SKX5, EC 1.5.3.-
  spermine + O2 + H2O = 3-aminopropanal + spermidine + H2O2 [RHEA:25804] PMID:21081665
  N(1)-acetylspermine + O2 + H2O = 3-acetamidopropanal + spermidine + H2O2 [RHEA:25800] PMID:21081665
  spermidine + O2 + H2O = 3-aminopropanal + putrescine + H2O2 [RHEA:25808] PMID:21081665
  Cofactors: FAD
  Location: Peroxisome
  Evidence for the pathway: curator inference
Member: Polyamine oxidase 3, gene PAO3 (At3g59050), UniProt Q9LYT1, EC 1.5.3.17
  spermine + O2 + H2O = 3-aminopropanal + spermidine + H2O2 [RHEA:25804] PMID:18583528
  spermidine + O2 + H2O = 3-aminopropanal + putrescine + H2O2 [RHEA:25808] PMID:18583528
  N(1)-acetylspermine + O2 + H2O = 3-acetamidopropanal + spermidine + H2O2 [RHEA:25800] PMID:18583528
  N(1)-acetylspermidine + O2 + H2O = 3-acetamidopropanal + putrescine + H2O2 [RHEA:25812] PMID:18583528
  thermospermine + O2 + H2O = 3-aminopropanal + spermidine + H2O2 [RHEA:57836] PMID:18583528
  Cofactors: FAD
  Regulation: Inhibited by guazatine, aminoguanidine and putrescine.
  Location: Peroxisome
  Function: Flavoenzyme involved in polyamine back-conversion (PubMed:18583528, PubMed:20532512, PubMed:21081665). Catalyzes the oxidation of the secondary amino group of polyamines, such as spermine, spermidine and their acetyl derivatives (PubMed:18583528, PubMed:20532512, PubMed:21081665). Substrate preference is spermidine > spermine > N(1)-acetylspermidine > N(1)-acetylspermine (PubMed:18583528). Plays an important role in the regulation of polyamine intracellular concentration (Probable). Involved in the production of hydrogen peroxide during pollen tube growth (PubMed:20626657). Hydrogen peroxide triggers the opening of the hyperpolarization-activated calcium permeable channels in pollen, and thus regulates pollen tube growth (PubMed:20626657).
  Evidence for the pathway: curator inference
Member: Probable polyamine oxidase 4, gene PAO4 (At1g65840), UniProt Q8H191, EC 1.5.3.16
  spermine + O2 + H2O = 3-aminopropanal + spermidine + H2O2 [RHEA:25804] PMID:18703589
  spermidine + O2 + H2O = 3-aminopropanal + putrescine + H2O2 [RHEA:25808] PMID:18703589
  Cofactors: FAD
  Location: Peroxisome
  Function: Flavoenzyme involved in polyamine back-conversion (PubMed:18703589, PubMed:20532512, PubMed:21081665, PubMed:26925084). Catalyzes the oxidation of the secondary amino group of polyamines, such as spermine and spermidine (PubMed:18703589, PubMed:20532512, PubMed:21081665, PubMed:26925084). Substrate preference is spermine > spermidine (PubMed:18703589, PubMed:21081665). No activity detected when putrescine or N(1)-acetylspermine are used as substrates (PubMed:18703589). Plays an important role in the regulation of polyamine intracellular concentration (Probable).
  Evidence for the pathway: curator inference
